PLEKHO2 (Homo sapiens): relations recorded in Comparative Toxicogenomics Database

PLEKHO2 is affected by 2,2',4,4'-Tetrabromodiphenyl ether [PMID 31675489]; 2,4-dibromophenyl 2,4,6-tribromophenyl ether [PMID 31675489]; 4,4'-sulfonyldiphenol [PMID 34186270]; Bisphenol B [PMID 34186270]; FR900359 [PMID 37730182]; Licochalcone B [PMID 33647349]; N(alpha)-methyl-L-tryptophan [PMID 31054353]; Vitamin E [PMID 19244175]; all-trans-retinoic acid [PMID 33167477]; aristolochic acid A [PMID 33212167]; benzene [PMID 19162166]; benzo[a]pyrene [PMID 27901495, 32234424]; bisphenol A [PMID 31675489]; bisphenol F [PMID 34186270]; butanal [PMID 26079696]; cadmium atom [PMID 35301059]; caffeine [PMID 35688186]; calcitriol [PMID 16002434]; cisplatin [PMID 27594783]; cobalt dichloride [PMID 19320972]; copper(II) sulfate [PMID 19549813]; dexamethasone [PMID 25047013]; dicrotophos [PMID 28302478]; ethyl methanesulfonate [PMID 23649840]; formaldehyde [PMID 23649840].
PLEKHO2 is affected by leflunomide [PMID 28988120]; menadione [PMID 20044591]; methyl methanesulfonate [PMID 23649840]; nickel atom [PMID 24768652, 25583101]; ozone [PMID 35430440]; silicon dioxide [PMID 25351596, 25895662]; sodium arsenite [PMID 28589171]; sunitinib [PMID 31533062]; urethane [PMID 28818685]; valproic acid [PMID 21427059, 22083351].